Citric acid cycle (TCA cycle)
Signed pathway graph from Reactome. Organism: Homo sapiens.
Genes (2): ACO2, FH

DPN activates or gives rise to (+) Oxaloacetate; H+; CO2; 2-Oxoglutarate; NADH
Succinyl-CoA activates or gives rise to (+) ATP; GTP; Succinate; CoA
phosphate activates or gives rise to (+) ATP; GTP; Succinate; CoA
ADP activates or gives rise to (+) Succinate; ATP; CoA
GDP activates or gives rise to (+) GTP; Succinate; CoA
Succinate activates or gives rise to (+) Fumarate
ACO2 activates or gives rise to (+) Isocitric acid; cis-Aconitate
Acetyl-CoA activates or gives rise to (+) Citrate; CoA
Citrate Synthase Holoenzyme activates or gives rise to (+) CoA
FH activates or gives rise to (+) L-Malate
Isocitrate Dehydrogenase Holoenzyme (mitochondrial, NAD+) activates or gives rise to (+) NADH
Succinate dehydrogenase complex (oxidised) activates or gives rise to (+) Fumarate
Fumarate activates or gives rise to (+) L-Malate
Succinyl-CoA synthetase heterodimer activates or gives rise to (+) CoA
malate dehydrogenase 2 dimer activates or gives rise to (+) Oxaloacetate
H2O activates or gives rise to (+) L-Malate; Citrate; CoA; Isocitric acid
L-Malate activates or gives rise to (+) NADH; H+; Oxaloacetate
Oxaloacetate activates or gives rise to (+) Citrate; CoA
Citrate activates or gives rise to (+) H2O; cis-Aconitate
cis-Aconitate activates or gives rise to (+) Isocitric acid
Isocitric acid activates or gives rise to (+) H+; CO2; 2-Oxoglutarate; NADH